# Progressive pseudorheumatoid dysplasia
KEGG disease H00758
Also called: Spondyloepiphyseal dysplasia tarda with progressive arthropathy (SEDT-PA)
Category: Congenital malformation

Progressive pseudorheumatoid dysplasia (PPRD) is an inherited skeletal dysplasia in which the spine is affected as in spondyloepiphyseal dysplasia tarda. There is degeneration of articular cartilage that leads to stiffness and swelling of joints. The disease is caused by mutations of the WISP3 gene.

[Genes]
* WISP3 (cellular communication network factor 6)

[Parent group]
* Spondyloepiphyseal dysplasia

[Classification]
* Human diseases in ICD-11 classification > 20 Developmental anomalies > Multiple developmental anomalies or syndromes > LD24  Syndromes with skeletal anomalies as a major feature

[Cross-references]
* ICD-11: LD24.3
* MeSH: C535387
* OMIM: 208230

[References]
* el-Shanti HE et al. Progressive pseudorheumatoid dysplasia: report of a family and review. J Med Genet 34:559-63 (1997) PMID:9222963
* Bennani L et al. Progressive pseudorheumatoid dysplasia: three cases in one family. Joint Bone Spine 74:393-5 (2007) doi:10.1016/j.jbspin.2006.11.014
* Zhou HD et al. Cellular and molecular responses in progressive pseudorheumatoid dysplasia articular cartilage associated with compound heterozygous WISP3 gene mutation. J Mol Med (Berl) 85:985-96 (2007) doi:10.1007/s00109-007-0193-2
* Delague V et al. Molecular study of WISP3 in nine families originating from the Middle-East and presenting with progressive pseudorheumatoid dysplasia: identification of two novel mutations, and description of a founder effect. Am J Med Genet A 138A:118-26 (2005) doi:10.1002/ajmg.a.30906
